NanR regulon
Bacteroides dorei DSM 17855, RegPrecise 3

Biological process: Sialic acid utilization; N-acetylglucosamine utilization
Effector: N-acetylglucosamine; N-acetylneuraminic acid
Regulator family: ROK
Regulator locus tag: BACDOR_00695
Regulog: NanR - Bacteroidaceae
Regulator type: Transcription factor
Regulation mode: repressor
Size: 18 genes in 4 operons
Method: comparative genomics reconstruction; positions are relative to the first gene's start codon

Regulated operons:
Operon susC_Nan-5-susD_Nan-5
  Sites: GTTATAATAAAATATTTTTGTTT at -163 (score 4.8); ATAATAAAATATTTTTGTTTATA at -160 (score 5)
  susC_Nan-5 (BACDOR_01206): TonB-dependent outer membrane transporter of sialic acid oligomers
  susD_Nan-5 (BACDOR_01207): Outer membrane polysaccharide binding protein for sialic acid oligomers
Operon nanH-nahA-estA-estS-bmnA-nahB-nanM-nahC-manA-bgaA
  Site: ATTTCAATAAAAACTTTTATTTT at -47 (score 4.8)
  nanH (BACDOR_00663): Sialidase (EC 3.2.1.18)
  nahA (BACDOR_00664): Beta-hexosaminidase (EC 3.2.1.52)
  estA (BACDOR_00665): Sialate-O-acetyltransferase
  estS (BACDOR_00666): Sialic acid-specific 9-O-acetylesterase
  bmnA (BACDOR_00667): Beta-mannosidase (EC 3.2.1.25)
  nahB (BACDOR_00668): Beta-hexosaminidase (EC 3.2.1.52)
  nanM (BACDOR_00669): Sialic acid-induced transmembrane protein YjhT(NanM), possible mutarotase
  nahC (BACDOR_00670): Beta-hexosaminidase (EC 3.2.1.52)
  manA (BACDOR_00671): Alpha-1,2-mannosidase
  bgaA (BACDOR_00672): Beta-galactosidase (EC 3.2.1.23)
Operon nanR
  Site: AAACTAAATTTATTTATTAATAA at -217 (score 5.5)
  nanR (BACDOR_00695): Putative N-acetylglucosamine repressor of sialic acid catabolism, ROK family
Operon nanA-nanE-II-nanT-II-nagB-nagB-II
  Sites: TTATTAATAAATAAATTTAGTTT at -111 (score 5.5); TAAGTAATATAAAATATTCATTT at -40 (score 4.8)
  nanA (BACDOR_00694): N-acetylneuraminate lyase (EC 4.1.3.3)
  nanE-II (BACDOR_00693): N-acetylmannosamine 2-epimerase
  nanT-II (BACDOR_00692): Predicted N-acetyl-neuraminate transporter, MFS family
  nagB (BACDOR_00691): Glucosamine-6-phosphate deaminase (EC 3.5.99.6)
  nagB-II (BACDOR_00690): Glucosamine-6-phosphate deaminase (EC 3.5.99.6) / putative N-acetylglucosaminylphosphatidylinositol de-N-acetylase ( EC:3.5.1.89)
